Reaction: acetyl-CoA:glycine C-acetyltransferase
KEGG reaction R00371

## Equation
Acetyl-CoA + Glycine <=> CoA + L-2-Amino-3-oxobutanoic acid

## Compounds
- CoA (C00010, C21H36N7O16P3S)
- Acetyl-CoA (C00024, C23H38N7O17P3S)
- Glycine (C00037, C2H5NO2)
- L-2-Amino-3-oxobutanoic acid (C03508, C4H7NO3)

## Substrate-product pairs
- CoA / Acetyl-CoA (RC00004)
- Glycine / L-2-Amino-3-oxobutanoic acid (RC00394)

## Pathways
- Glycine, serine and threonine metabolism (map00260)
- Metabolic pathways (map01100)

## Enzymes
- glycine C-acetyltransferase (EC 2.3.1.29)

## Orthologs
- glycine C-acetyltransferase (kbl, GCAT, K00639): human GCAT; E. coli kbl

## Cross-references
- RHEA: 20739
